Possible Homo sapiens genes, matched automatically to the figure's text: LAT, ITK, CD27, LCK, PRF1, CXCR3, PPBP, ICOS, STAT4, CD28, CD3G, GZMB, CD4, CD8A, TBX21, PDCD1, CTLA4, CD3D, CD3E

Caption: PPI network of the DEGs in immune-related pathways. Red and green represent up-regulated and down-regulated DEGs, respectively. Nodes indicate the proteins encoded by the corresponding DEGs. The size of the node represents the log2|FC| value of the DEG. The higher the value, the larger the node. Edges indicate protein–protein associations predicted by STRING
Paper: Up-Regulation of S100A8 and S100A9 in Pulmonary Immune Response Induced by a Mycoplasma capricolum subsp. capricolum HN-B Strain. Zhenxing Zhang, et al. Animals (Basel). 2024 Jul;14(14). PMC11274312, F6
Pathway figure: PPI network of the DEGs in immune-related pathways
